Lipoprotein biosynthesis (N-acyl transfer) in Prochlorococcus marinus (strain MIT 9313)

Class: Protein modification

Member: Apolipoprotein N-acyltransferase, gene lnt (PMT_0343), UniProt Q7V8K1, EC 2.3.1.269
  N-terminal S-1,2-diacyl-sn-glyceryl-L-cysteinyl-[lipoprotein] + a glycerophospholipid = N-acyl-S-1,2-diacyl-sn-glyceryl-L-cysteinyl-[lipoprotein] + a 2-acyl-sn-glycero-3-phospholipid + H(+) [RHEA:48228]
  Location: Cell inner membrane; Multi-pass membrane protein
  Evidence for the pathway: by sequence model
